Cav1.2 voltage-gated calcium channel complex, CACNA2D3-CACNB3 variant
Organism: Homo sapiens
Complex Portal accession: CPX-8870
Also called: Calcium channel, L type, cardiac muscle complex; Cardiac muscle dihydropyridin receptor complex; Cardiac muscle VGCC complex
Assembly: Heterotetramer

Voltage‐gated calcium channel which reacts to membrane depolarization by opening to allow Ca2+ to move down an electrochemical gradient. The L-type, high voltage-activated Cav1.2 channel is responsible for excitation-contraction (E-C) coupling of cardiac and, to some extent, smooth muscle. It relays an excitatory depolarization in the T-tubular membrane to the calcium release channel in the sarcoplasmatic membrane. More specifically, rapid depolarization-induced conformational changes of the complex stimulates calcium efflux from the sarcoplasmatic reticulum through the Ryanodine 2 complex (CPX-3156) calcium release channel, which subsequently triggers the contractile apparatus until the calcium concentration is reduced again due to re-uptake into the sarcoplasmic reticulum by the Ca2+-ATPase, ATP2A1 (O14983).

Properties: Total molecular mass of 540 kDa. The complex is comprised of two distinct portions, a heart-shaped body and a 'finger' domain extending from a density at the tip ('nose') of the body domain. The transmembrane regions of the alpha1 subunits all share the canonical voltage-gated ion channel fold, consisting of four homologous repeats, each containing six transmembrane helices (S1-S6), are interwoven in a domain-swapped manner. The four sets of S5 and S6 segments enclose the central pore domain, which is responsible for the selective Ca2+ permeation. The S1-S4 segments in each repeat constitute the voltage sensing domains that undergo conformational shifts in response to membrane potential changes, transmitting the electric signals to pore gating. Beta subunits bind via their guanylate kinase domain to the alpha1 subunit, increasing folding of the channels and protecting the channels from endoplasmic reticulum‐associated proteasomal degradation. The alpha2delta subunit produces an additional increase in current density. Calmodulin binds to the Q motif of CACNA1C and acts as a Ca2+ sensor. Ca(2+)/CaM mediates a negative feedback regulation of the channel. CaBP1 (Q9NZU7) antagonizes the action of calmodulin by binding to the same sites in the C-terminal domain of CACNA1C.

Gene Ontology: L-type voltage-gated calcium channel complex (GO:1990454); positive regulation of muscle contraction (GO:0045933); calcium ion binding (GO:0005509); voltage-gated calcium channel activity (GO:0005245); calcium ion transmembrane transport (GO:0070588)

Components:
- CACNB3 (Voltage-dependent L-type calcium channel subunit beta-3, UniProt P54284), 1 copy
- CACNA1C (Voltage-dependent L-type calcium channel subunit alpha-1C, UniProt Q13936), 1 copy
- CACNA2D3 processed chain (Voltage-dependent calcium channel subunit alpha-2/delta-3, UniProt Q8IZS8-PRO_0000304647), 1 copy
- CACNA2D3 processed chain (Voltage-dependent calcium channel subunit alpha-2/delta-3, UniProt Q8IZS8-PRO_0000304648), 1 copy

Disease: Timothy syndrome is a multi-system disorder characterized by cardiac, hand, facial and neurodevelopmental features that include QT prolongation, webbed fingers and toes, flattened nasal bridge, low-set ears, small upper jaw, thin upper lip, and characteristic features of autism or autistic spectrum disorders. Less than 20 cases have been reported worldwide. Timothy syndrome is caused by mutations in the CACNA1C gene and is inherited as autosomal dominant trait [MONDO:0010979].
Rhea reactions: RHEA:29671
Evidence: biological system reconstruction evidence based on homology evidence used in manual assertion (ECO:0005610)
References: PMID 16299511, PMID 34072954, PMID 27481713, PMID 15111104, PMID 16382099